CDC15 (SGD:S000000072)
GO-CAM causal activity model. Organism: Saccharomyces cerevisiae S288C.

Annotated activities:
- CDC15 acts in meiotic spindle disassembly [PMID 32788308]
- CDC15 acts in mitotic cytokinesis [PMID 11267871]
- CDC15 acts in negative regulation of protein localization to nucleolus (happens during meiotic anaphase II; input CDC14) [PMID 32788308]
- CDC15 acts in regulation of exit from mitosis [PMID 11267871]
- CDC15 acts in positive regulation of ascospore-type prospore membrane formation [PMID 32788308]
- CDC15 has protein kinase activity [PMID 16319894]
- CDC15 has protein serine/threonine kinase activity; input MOB1 [PMID 11404483]
- CDC15 has protein serine/threonine kinase activity; input DBF2 [PMID 11404483]
- CDC15 has protein serine/threonine kinase activity; input NUD1 [PMID 23579499]
Other statements:
- CDC15 (located in cellular bud neck) [PMID 12832486]
- CDC15 (located in cytoplasm) [PMID 22842922]
- CDC15 (located in spindle pole body) [PMID 10662594]
- CDC15 (located in spindle pole body) [PMID 12832486]